Organisms with evidence: Homo sapiens
Source: MetaCyc
The source copy stores no step order; order and directions below are inferred from shared metabolites.

Reactions in order:
1. 2 (2E,6E)-farnesyl diphosphate => presqualene diphosphate + diphosphate (EC 2.5.1.103)
   enzyme: farnesyl-diphosphate:farnesyl-diphosphate farnesyltransferase [Panax ginseng], encoded by PSS (O48666)
   enzyme: farnesyl-diphosphate:farnesyl-diphosphate farnesyltransferase [Arabidopsis thaliana], encoded by SQS2 (At4g34650), SQS1 (At4g34640); located in endoplasmic reticulum
   enzyme: squalene synthase [Botryococcus braunii], encoded by SS (Q9SDW9)
   enzyme: presqualene diphosphate synthase [Rhodopseudomonas palustris BisB5], encoded by hpnD (Q133E1)
   enzyme: farnesyl-diphosphate:farnesyl-diphosphate farnesyltransferase [Saccharomyces cerevisiae], encoded by ERG9 (YHR190W)
   enzyme: presqualene diphosphate synthase [Botryococcus braunii], encoded by SSL-1 (G0Y286)
   enzyme: farnesyl-diphosphate:farnesyl-diphosphate farnesyltransferase [Homo sapiens], encoded by FDFT1 (P37268); inhibited by zaragozic acid C (competitive); located in endoplasmic reticulum
2. presqualene diphosphate + NAD(P)H + H+ => squalene + NAD(P)+ + diphosphate (EC 2.5.1.21)
   enzyme: presqualene diphosphate:farnesyl-diphosphate farnesyltransferase [Arabidopsis thaliana], encoded by SQS1 (At4g34640), SQS2 (At4g34650); located in endoplasmic reticulum
   enzyme: presqualene diphosphate:farnesyl-diphosphate farnesyltransferase [Panax ginseng], encoded by PSS (O48666)
   enzyme: presqualene diphosphate:farnesyl-diphosphate farnesyltransferase [Saccharomyces cerevisiae], encoded by ERG9 (YHR190W)
   enzyme: presqualene diphosphate:farnesyl-diphosphate farnesyltransferase [Homo sapiens], encoded by FDFT1 (P37268); located in endoplasmic reticulum
3. squalene + oxygen + a reduced [NADPH-hemoprotein reductase] => (3S)-2,3-epoxy-2,3-dihydrosqualene + H2O + an oxidized [NADPH-hemoprotein reductase] (EC 1.14.14.17)
   enzyme: squalene,NADPH:oxygen oxidoreductase (2,3-epoxidizing) [Homo sapiens], encoded by SQLE (Q14534); cofactors: FAD; inhibited by tellurite (noncompetitive), selenite (noncompetitive); located in endoplasmic reticulum
   enzyme: squalene epoxidase [Panax notoginseng], encoded by SE (Q1PID4)
   enzyme: squalene monooxygenase [Methylococcus capsulatus], encoded by MCA2872 (Q603D5)
   enzyme: squalene,NADPH:oxygen oxidoreductase (2,3-epoxidizing) [Saccharomyces cerevisiae], encoded by ERG1 (YGR175C); cofactors: FAD, NADPH; inhibited by terbinafine
   enzyme: squalene monooxygenase [Arabidopsis thaliana], encoded by SQE1 (At1g58440)
   enzyme: squalene,hydrogen-donor:oxygen oxidoreductase (2,3-epoxidizing) [Saccharomyces cerevisiae], encoded by ERG1 (YGR175C); cofactors: FAD, NADPH; inhibited by terbinafine
4. (3S)-2,3-epoxy-2,3-dihydrosqualene => lanosterol (EC 5.4.99.7)
   enzyme: lanosterol synthase [Methylococcus capsulatus], encoded by osc (Q603D4)
   enzyme: lanosterol synthase [Homo sapiens], encoded by LSS (P48449); inhibited by Ro 48-8701; located in endoplasmic reticulum
   enzyme: 2,3-oxidosqualene-lanosterol cyclase [Saccharomyces cerevisiae], encoded by ERG7 (YHR072W)
5. lanosterol + 3 oxygen + 3 reduced [NADPH-hemoprotein reductase] => 4,4-dimethyl-5-α-cholesta-8,14,24-trien-3-β-ol + formate + 3 oxidized [NADPH-hemoprotein reductase] + 4 H2O + H+ (EC 1.14.14.154)
   enzyme: lanosterol 14a-demethylase [Saccharomyces cerevisiae], encoded by ERG11 (YHR007C); inhibited by buthiobate, ketoconazole; located in plasma membrane (sensu Fungi)
   enzyme: lanosterol 14α-demethylase [Homo sapiens], encoded by CYP51A1 (Q16850); inhibited by ketoconazole, miconazole; located in endoplasmic reticulum
6. 4,4-dimethyl-5-α-cholesta-8,14,24-trien-3-β-ol + NADPH + H+ => 14-demethyllanosterol + NADP+ (EC 1.3.1.70)
   enzyme: C-14 sterol reductase [Saccharomyces cerevisiae], encoded by ERG24 (YNL280C); inhibited by fenpropimorph
   enzyme: 4,4-dimethyl-5α-cholesta-8,24-dien-3β-ol:NADP+ Δ14-oxidoreductase [Homo sapiens], encoded by LBR (Q14739); inhibited by 2,6-dimethyl-4-tridecyl-morpholine, cis-fenpropimorph; located in nuclear inner membrane
7. 14-demethyllanosterol + 3 oxygen + 6 ferrocytochrome b5 + 5 H+ => 4α-carboxy-4β-methyl-5α-cholesta-8,24-dien-3β-ol + 6 ferricytochrome b5 + 4 H2O (EC 1.14.18.9)
   enzyme: 4,4-dimethylzymosterol C4α-methyl monooxygenase [Saccharomyces cerevisiae], encoded by ERG25 (YGR060W)
   enzyme: 4,4-dimethylzymosterol C4-methyl monooxygenase [Homo sapiens], encoded by MSMO1 (Q15800); located in endoplasmic reticulum membrane, plasma membrane (sensu Animalia)
8. 4α-carboxy-4β-methyl-5α-cholesta-8,24-dien-3β-ol + NAD(P)+ => 3-dehydro-4-methylzymosterol + NAD(P)H + CO2 (EC 1.1.1.170)
   enzyme: 4α-carboxy-4β-methyl-5α-cholesta-8,24-dien-3β-ol 3-dehydrogenase (decarboxylating) [Homo sapiens], encoded by NSDHL (Q15738)
   enzyme: 4α-carboxy-4β-methyl-5α-cholesta-8,24-dien-3β-ol:NAD(P)+ 3-oxidoreductase (decarboxylating) [Saccharomyces cerevisiae], encoded by ERG26 (YGL001C); located in endoplasmic reticulum lumen
9. H+ + 3-dehydro-4-methylzymosterol + NADPH => 4α-methyl-5α-cholesta-8,24-dien-3β-ol + NADP+ (EC 1.1.1.270)
   enzyme: 4α-methylzymosterol 3-dehydrogenase [Homo sapiens], encoded by HSD17B7 (UNQ2563/PRO6243); located in endoplasmic reticulum membrane
   enzyme: 3-keto-4-methylzymosterol reductase [Saccharomyces cerevisiae], encoded by ERG27 (YLR100W); located in endoplasmic reticulum lumen
   enzyme: 3-dehydro-4-methylzymosterol 3-reductase [Methylococcus capsulatus], encoded by sdmB (MCA1017)
10. 4α-methyl-5α-cholesta-8,24-dien-3β-ol + 3 oxygen + 6 ferrocytochrome b5 + 5 H+ => 4α-carboxy-5α-cholesta-8,24-dien-3β-ol + 6 ferricytochrome b5 + 4 H2O (EC 1.14.18.9)
   enzyme: 4-α-methylzymosterol C4-methyl monooxygenase [Homo sapiens], encoded by MSMO1 (Q15800); located in endoplasmic reticulum membrane, plasma membrane (sensu Animalia)
   enzyme: 4-α-methylzymosterol C4α-methyl monooxygenase [Saccharomyces cerevisiae], encoded by ERG25 (YGR060W)
11. 4α-carboxy-5α-cholesta-8,24-dien-3β-ol + NAD(P)+ => zymosterone + NAD(P)H + CO2 (EC 1.1.1.170)
   enzyme: 4α-carboxy-5α-cholesta-8,24-dien-3β-ol:NAD(P)+ 3-dehydrogenase (decarboxylating) [Homo sapiens], encoded by NSDHL (Q15738)
   enzyme: 4α-carboxy-5α-cholesta-8,24-dien-3β-ol:NAD(P)+ 3-oxidoreductase (decarboxylating) [Saccharomyces cerevisiae], encoded by ERG26 (YGL001C); located in endoplasmic reticulum lumen
12. H+ + zymosterone + NADPH => zymosterol + NADP+ (EC 1.1.1.270)
   enzyme: 5α-cholesta-8,24-dien-3-one reductase [Saccharomyces cerevisiae], encoded by ERG27 (YLR100W); located in endoplasmic reticulum lumen
   enzyme: 5α-cholesta-8,24-dien-3-one reductase [Homo sapiens], encoded by HSD17B7 (UNQ2563/PRO6243); located in endoplasmic reticulum membrane
13. zymosterol <=> 5α-cholesta-7,24-dien-3β-ol (EC 5.3.3.5)
   enzyme: Δ8Δ24-cholestadien-3β-ol Δ7-Δ8-isomerase [Homo sapiens], encoded by EBP (Q15125); inhibited by emopamil (competitive), 2,6-dimethyl-4-tridecyl-morpholine (competitive), 25-azacholesterol (competitive), tamoxifen (competitive)
14. 5α-cholesta-7,24-dien-3β-ol + NADPH + H+ => lathosterol + NADP+ (EC 1.3.1.72)
   enzyme: lathosterol:NADP+ Δ24-oxidoreductase, gene not recorded (protein 24-dehydrocholesterol reductase precursor); activated by 1-naphthalenesulfonamide, n-(6-aminohexyl)-5- chloro- (allosteric); inhibited by trifluoperazine
   enzyme: lathosterol:NADP+ delta24-oxidoreductase [Homo sapiens], encoded by DHCR24
15. lathosterol + 2 ferrocytochrome b5 + oxygen + 2 H+ => 7-dehydrocholesterol + 2 ferricytochrome b5 + 2 H2O (EC 1.14.19.20)
   enzyme: 5α-cholest-7-en-3β-ol,NAD(P)H:oxygen 5-oxidoreductase [Homo sapiens], encoded by SC5DL (O75845); located in endoplasmic reticulum membrane
   enzyme: lathosterol 5(6)-desaturase [Solanum lycopersicum], encoded by C5-SD2 (K4BBC6); located in endoplasmic reticulum membrane
16. 7-dehydrocholesterol + NADPH + H+ => cholesterol + NADP+ (EC 1.3.1.21)
   enzyme: cholesterol:NADP+ Δ7 -oxidoreductase [Homo sapiens], encoded by DHCR7 (Q9UBM7); inhibited by BM15766, triparanol, trans-1, 4-bis(2-chlorobenzylaminomethyl)cyclohexane dihydrochloride; located in endoplasmic reticulum membrane
   enzyme: 7-dehydrocholesterol reductase [Solanum lycopersicum], encoded by 7-DR2 (K4C9C7); located in endoplasmic reticulum membrane
   enzyme: 7-dehydrocholesterol reductase, gene not recorded (protein Δ5,7-sterol-Δ7 reductase 2)
   enzyme: 7-dehydrocholesterol reductase [Nicotiana benthamiana], encoded by 7-DR2

Genes (33): PSS, SQS2, SS, hpnD, ERG9, SSL-1, FDFT1, SQS1, SQLE, SE, MCA2872, ERG1, SQE1, osc, LSS, ERG7, ERG11, CYP51A1, ERG24, LBR, ERG25, MSMO1, NSDHL, ERG26, HSD17B7, ERG27, sdmB, EBP, DHCR24, SC5DL, C5-SD2, DHCR7, 7-DR2

Pathway name: cholesterol biosynthesis I

Identifier: PWY66-341
Pathway class: Sterol Biosynthesis
Sub-pathways: lanosterol biosynthesis; epoxysqualene biosynthesis
Linked pathways: (2E,6E)-farnesyl diphosphate -> trans, trans-farnesyl diphosphate biosynthesis
Expected taxonomic range: Metazoa
References: PMID 9291139, 4404598, 6946726, 12137537, 5319508, 1519268, 6027261, 2007571, 7228857, 11969204, 240818, 1967820, 12668600, 3997841, 3949790, 10441607, 12829805, 4383278, 4394229, 4394228, 4398294, 6444198, 2422166, 4401584, 3597431, 6810750, 3514778, 4387005, 10651635, 10521476, 6208195, 11111073, 11519011, 5438357

Summary:
Cholesterol is an important structural component of eukaryotic cell membranes. It is also a precursor of steroid hormones and bile acids. The impact of cholesterol and its regulation on human health is well known. Its role in arteriosclerosis, and drug therapy for this process, has been extensively studied (reviewed in [PMID 10441607]). Nobel prizes in Physiology or Medicine were awarded to Konrad Bloch in 1963 and to M. S. Brown and J. L. Goldstein in 1985 for their work on the metabolism and regulation of cholesterol. Several interesting historical reviews detail the discovery of cholesterol and work leading to the elucidation of its structure and function [PMID 5319508, 1519268, 11111073].

The first nine reactions of cholesterol biosynthesis are described in the mevalonate pathway. Mevalonate is the precursor of isoprenoids, which are involved in the biosynthesis of many classes of compounds in addition to cholesterol. As shown in the mevalonate pathway, the cholesterol molecule is formed from acetate units (reviewed in [PMID 5319508]). The acetate units are joined in a series of reactions to form farnesyl pyrophosphate, a branch point for the biosynthesis of other isoprenoid compounds such as ubiquinone, dolichol, and farnesylated proteins (see trans, trans-farnesyl diphosphate biosynthesis). The mevalonate pathway is highly regulated, as reviewed in [PMID 1967820]. HMG-CoA reductase from the mevalonate pathway is the rate-determining enzyme for the entire pathway from acetate to cholesterol. This enzyme is the target for the well-known cholesterol-lowering statin drugs (reviewed in [PMID 10441607]).

Farnesyl-diphosphate farnesyltransferase (squalene synthase) is the first specific enzyme in cholesterol biosynthesis. It catalyzes a 2-step reaction involving a "head-to-head" condensation of two molecules of farnesyl pyrophosphate to form presqualene pyrophosphate [Rilling69, Altman71, Corey76]. Presqualene pyrophosphate is then reduced to squalene. Details of the enzymatic reaction mechanism, which involves carbocation intermediates, have been described [PMID 12137537]. The importance of squalene synthase has been demonstrated in squalene synthase knockout mice, which results in embryonic lethality and retardation of development [PMID 10521476]. Squalene epoxidase (monooxygenase) catalyzes oxygen-dependent epoxidation of squalene [PMID 5438357]. Oxidosqualene cyclase (lanosterol synthase) catalyzes its remarkable cyclization, in a single reaction, to form lanosterol [PMID 6027261]. This cyclization mechanism was proposed by several researchers, but the correct structure was determined by R. B. Woodward and K. Bloch [Woodward53], and reviewed in [PMID 5319508].

The enzymology of the multistep conversion of lanosterol to cholesterol was largely determined in rat liver by J. L. Gaylor and coworkers (reviewed in [PMID 11969204]). The human pathway is therefore inferred from this work. The order of some of the reactions in this pathway may vary. The pathway shown here represents the reactions in a frequently published order, updated as follows. The last three reactions, as illustrated in two reviews ( [PMID 11969204]), have more recently been reordered as shown here ( [PMID 9291139], in [PMID 11519011], and reviewed in [PMID 11969204]). Previously, the isomerase reaction was followed by the Δ5-desaturase, the Δ7-reductase (producing desmosterol) and the Δ24-reductase, producing cholesterol (as shown by clicking on the pathway link above that leads to pathway cholesterol biosynthesis III (via desmosterol)) (reviewed in [PMID 11969204], in [Salway04]). In the pathway shown here, the isomerase reaction is followed by the Δ24-reductase, the Δ5-desaturase and the Δ7-reductase, producing cholesterol. Desmosterol is not shown. This reordering is based on substrate specificity studies of the Δ24 reductase [PMID 9291139]. However, the Δ24 double bond reduction can also occur at other times, using other intermediates as substrates [PMID 9291139]. This is evidenced by the genetic disorder desmosterolosis. In this disorder, patients have elevated levels of desmosterol in their plasma and tissues due to mutations in the Δ24-reductase gene [PMID 11519011]. Another route involves reduction of the Δ24 double bond at the point of lanosterol and leads to the production of 24,25-dihydrolanosterol. Metabolism of this compound is shown by clicking on the pathway link above that leads to pathway cholesterol biosynthesis II (via 24,25-dihydrolanosterol).

The lanosterol-to-cholesterol conversion involves the oxidative removal of three methyl groups, reduction of double bonds, and migration of the lanosterol double bond to a new position in cholesterol (in [PMID 3997841] and reviewed in [PMID 11969204]). Unlike the mostly cytosolic reactions of the mevalonate pathway, the reactions shown here are catalyzed by membrane-bound enzymes (reviewed in [PMID 11969204]). In rat liver, they have been localized in the endoplasmic reticulum [PMID 3597431]. Solubilization and characterization of these enzymes had to be achieved before this segment of the pathway could be determined, as reviewed in [PMID 11969204]. Human genes have been identified for all the enzymes in this pathway and human disorders of cholesterol metabolism have been associated with genetic defects in most of these enzymes. Mouse models also exist for several of these human disorders ( [PMID 12829805] and reviewed in [PMID 12668600]).

In the pathway shown here, the first of the three methyl groups, the 14α methyl group, is removed from lanosterol by a cytochrome P450 isozyme [PMID 6208195]. The reaction proceeds through alcohol and aldehyde intermediates [PMID 3514778]. This is followed by decarbonylation with formate release, and Δ14 double bond formation. Details of this reaction mechanism have been published and involve formation of a formyl ester intermediate (not shown), suggesting a Bayer-Villiger reaction mechanism ( [PMID 2007571], and reviewed in [PMID 11969204]). The resulting Δ14 double bond of the conjugated diene is then reduced by an NADPH-dependent reductase [PMID 6444198].

Another multienzyme complex, C4 methyl sterol oxidase, removes the second (4α) and third (4β) methyl groups in a sequential oxidative series of reactions that include carboxylic acid intermediates [PMID 4394229, 4398294, 4383278, 4394228]. This enzyme is not a cytochrome P450. It utilizes cytochrome b5 as an electron carrier [PMID 3949790, 7228857]. The first of the two decarboxylation reactions is accompanied by epimerization of the 4β methyl group to the 4α position [PMID 4401584]. Thus, after subsequent reduction, the remaining methyl group is in the 4α orientation for further stereospecific oxidation by this enzyme ( [PMID 240818] and in reviews [PMID 11969204, 6810750]).

Following decarboxylation, a 3-ketosteroid intermediate is formed and is reduced by 3-ketosteroid reductase [PMID 4387005, 6946726]. The final demethylated intermediate then undergoes isomerization of the Δ8(9) double bond, which moves to the Δ7(8) position of the sterol B-ring [PMID 4404598, 2422166]. The Δ24-reductase then catalyzes reduction of the side chain double bond [PMID 9291139]. The Δ5-desaturase is a multienzyme system utilizing cytochrome b5 as an electron carrier. It catalyzes formation of the Δ5 double bond to form 7-dehydro-cholesterol ( [PMID 3949790, 3997841], and in [PMID 10651635]). The terminal enzyme of the pathway reduces the Δ7 double bond to form cholesterol [Lee97c].

Acknowledgment: We thank Drs. Anne Venturelli and Ripudaman Malhotra, SRI International, for their help in providing chemical names for many of the intermediates shown in this pathway.
